Reaction: H2O + Cytidine monophosphate-cytidine <-> Cytidine + Cytidine 3'-phosphate (SABIO-RK)
MetaNetX Reaction: MNXR130233

Balaenoptera physalus: pancreatic ribonuclease (EC 4.6.1.18). Source: A comparative study of several pancreatic ribonucleases: cleavage of dinucleoside phosphates and nucleoside cyclic phosphates (PMID 5724562).
  Cytidine monophosphate-cytidine + H2O => Cytidine + Cytidine 3'-phosphate; tissue pancreas; rate law Michaelis-Menten; pH 7; Km(Cytidine monophosphate-cytidine) 0.0007 M, concentration(Cytidine monophosphate-cytidine) 0.0004 to 0.002 M, Vmax 20.33 mol/s
  Cytidine monophosphate-cytidine + H2O => Cytidine + Cytidine 3'-phosphate; tissue pancreas; rate law Michaelis-Menten; pH 7; concentration(Cytidine monophosphate-cytidine) 0.0004 to 0.002 M, Vmax 20.67 mol/s, Km(Cytidine monophosphate-cytidine) 0.0007 M
Bos taurus: pancreatic ribonuclease (EC 4.6.1.18), RNASE1 (P61823). Source: A comparative study of several pancreatic ribonucleases: cleavage of dinucleoside phosphates and nucleoside cyclic phosphates (PMID 5724562).
  Cytidine monophosphate-cytidine + H2O => Cytidine + Cytidine 3'-phosphate; tissue pancreas; rate law Michaelis-Menten; pH 7; concentration(Cytidine monophosphate-cytidine) 0.0004 to 0.002 M, Km(Cytidine monophosphate-cytidine) 0.00024 M, Vmax 29 mol/s
Equus caballus: pancreatic ribonuclease (EC 4.6.1.18), RNASE1 (P00674). Source: A comparative study of several pancreatic ribonucleases: cleavage of dinucleoside phosphates and nucleoside cyclic phosphates (PMID 5724562).
  H2O + Cytidine monophosphate-cytidine => Cytidine + Cytidine 3'-phosphate; tissue pancreas; rate law Michaelis-Menten; pH 7; Km(Cytidine monophosphate-cytidine) 0.00091 M, concentration(Cytidine monophosphate-cytidine) 0.0004 to 0.002 M, Vmax 14.5 mol/s
  H2O + Cytidine monophosphate-cytidine => Cytidine 3'-phosphate + Cytidine; tissue pancreas; rate law Michaelis-Menten; pH 7; Km(Cytidine monophosphate-cytidine) 0.00088 M, Vmax 15.08 mol/s, concentration(Cytidine monophosphate-cytidine) 0.0004 to 0.002 M
Sus scrofa: pancreatic ribonuclease (EC 4.6.1.18), RNASE1 (P00671). Source: A comparative study of several pancreatic ribonucleases: cleavage of dinucleoside phosphates and nucleoside cyclic phosphates (PMID 5724562).
  H2O + Cytidine monophosphate-cytidine => Cytidine 3'-phosphate + Cytidine; tissue pancreas; rate law Michaelis-Menten; pH 7; concentration(Cytidine monophosphate-cytidine) 0.0004 to 0.002 M, Km(Cytidine monophosphate-cytidine) 0.00063 M, Vmax 18 mol/s